# Nucleoli fibrillar center;Vesicles
Organism: Homo sapiens
Source: HPA subcellular, main location

Members (2):
- SEC24A, SYTL3